Possible Homo sapiens genes, matched automatically to the figure's text: EDA, CASP1, CASP2, CASP8, CASP9, CASP14, CASP12, CASP3, CASP4, CASP5, CASP6, CASP7, CASP10

Caption: Diagram showing the possible mechanism of Dox toxicity injury to vascular endothelium (VE). Dox produces excess reactive oxygen species (ROS) in mitochondria, thereby weakening mitochondrial membrane potential (MMP), opening mitochondrial permeability transition pore (mPTP), activating ROS-induced ROS-release (RIRR) mechanism, inducing ROS burst, leading to mitochondrial dysfunction, which in turn damages VE. Therefore, interrupting any step of the abovementioned cycles can end the related vicious cycle and prevent the occurrence and development of injury.
Paper: Doxorubicin Induces Endotheliotoxicity and Mitochondrial Dysfunction via ROS/eNOS/NO Pathway. Huan He, et al. Front Pharmacol. 2019;10:1531. PMC6965327, F9
Pathway figure: Diagram showing the possible mechanism of Dox toxicity injury to vascular endothelium (VE)
